ATP (Saccharomyces cerevisiae): relations recorded in KEGG
The pairs below are inferred automatically from reactions and complexes. Any citations are for those, not for the pair itself.

ATP is produced from 2-deoxy-D-ribose 5-phosphate; D-Glucosamine phosphate; Ribose 5-phosphate.